Verapamil
Mus musculus, Comparative Toxicogenomics Database, MeSH D014700

Verapamil results in decreased activity of protein:
- Cyp1a1, Cyp1a2, Cyp1b1, Cyp2a4, Cyp2b10, Cyp2c29, CYP2C9, Cyp2d22, CYP2D6, Cyp3a11, CYP3A4 (PMID 18420780)
- Abcb1a (PMID 17134887)

Verapamil results in decreased expression of mRNA:
- Myh7, Myl2 (PMID 19596060)
- Nr0b1 (PMID 19822634)

Interactions in context:
- [Verapamil results in decreased expression of ABCB1] promotes the reaction [Doxorubicin results in increased activity of CASP3 protein] (PMID 15861398)
- [Verapamil results in decreased expression of ABCB1] promotes the reaction [Doxorubicin results in increased activity of CASP7 protein] (PMID 15861398)
- ABCB1A protein affects the susceptibility to Verapamil (PMID 15502009)
- Verapamil promotes the reaction [Vanadates results in decreased activity of ABCB1A protein] (PMID 12670938)
- ABCB1B protein affects the susceptibility to Verapamil (PMID 15502009)
- Verapamil inhibits the reaction [ABCC1 protein results in decreased susceptibility to Etoposide] (PMID 10856430)
- Verapamil inhibits the reaction [ABCC1 protein results in decreased uptake of Daunorubicin] (PMID 10856430)
- Verapamil inhibits the reaction [ABCC1 protein results in decreased uptake of Etoposide] (PMID 10856430)
- Verapamil inhibits the reaction [Iron-Dextran Complex affects the expression of CACNA1C protein] (PMID 27095094)
- Verapamil inhibits the reaction [CACNA1F protein results in increased transport of Barium] (PMID 14744918)
- Verapamil inhibits the reaction [7-ketocholesterol results in increased activity of CASP1 protein] (PMID 28633109)
- Verapamil inhibits the reaction [Cholesterol analog results in increased activity of CASP1 protein] (PMID 28633109)
- Verapamil inhibits the reaction [Tetradecanoylphorbol Acetate promotes the reaction [CD44 protein binds to Hyaluronic Acid]] (PMID 9929743)
- Verapamil inhibits the reaction [Tetradecanoylphorbol Acetate results in increased expression of and results in increased activity of CD44 protein] (PMID 9929743)
- Verapamil inhibits the reaction [Iron-Dextran Complex results in increased expression of COL1A1 protein] (PMID 27095094)
- Verapamil inhibits the reaction [SCH 23390 binds to DRD1 protein] (PMID 9533112)
- Verapamil inhibits the reaction [Raclopride binds to DRD2 protein] (PMID 9533112)
- Verapamil inhibits the reaction [Iron-Dextran Complex results in increased expression of FTH1 protein] (PMID 27095094)
- Verapamil promotes the reaction [Diethylhexyl Phthalate results in decreased expression of GATA4 mRNA] (PMID 31086358)
- Verapamil promotes the reaction [Diethylhexyl Phthalate results in decreased expression of GATA4 protein] (PMID 31086358)
- Verapamil promotes the reaction [Iron-Dextran Complex results in increased expression of HAMP mRNA] (PMID 27095094)
- Verapamil promotes the reaction [Diethylhexyl Phthalate results in decreased expression of HEY2 mRNA] (PMID 31086358)
- Verapamil promotes the reaction [Diethylhexyl Phthalate results in decreased expression of HEY2 protein] (PMID 31086358)
- Verapamil promotes the reaction [Diethylhexyl Phthalate results in increased expression of HEY2 mRNA] (PMID 31086358)
- Verapamil promotes the reaction [Diethylhexyl Phthalate results in decreased expression of MEF2C mRNA] (PMID 31086358)
- Verapamil promotes the reaction [Diethylhexyl Phthalate results in decreased expression of MEF2C protein] (PMID 31086358)
- MYBPC3 protein affects the susceptibility to Verapamil (PMID 23896226)
- Dexamethasone inhibits the reaction [Verapamil results in decreased expression of MYH7 mRNA] (PMID 19596060)
- Mifepristone inhibits the reaction [Dexamethasone inhibits the reaction [Verapamil results in decreased expression of MYH7 mRNA]] (PMID 19596060)
- Dexamethasone inhibits the reaction [[Verapamil co-treated with Doxorubicin] results in decreased expression of MYL2 mRNA] (PMID 19596060)
- Mifepristone inhibits the reaction [Dexamethasone inhibits the reaction [[Verapamil co-treated with Doxorubicin] results in decreased expression of MYL2 mRNA]] (PMID 19596060)
- [Verapamil co-treated with Doxorubicin] results in decreased expression of MYL2 mRNA (PMID 19596060)
- Verapamil promotes the reaction [Cyclic AMP results in decreased expression of NR0B1 mRNA] (PMID 19822634)
- Verapamil promotes the reaction [Dexamethasone results in increased activity of NR3C1 protein] (PMID 12871829)
- Verapamil inhibits the reaction [PARP1 gene mutant form results in decreased uptake of Doxorubicin] (PMID 15861398)
- Verapamil inhibits the reaction [Iron-Dextran Complex results in increased expression of SLC11A2 protein] (PMID 27095094)
- [Cyclic AMP co-treated with Verapamil] results in increased expression of STAR protein (PMID 19822634)
- N-(2-(4-bromocinnamylamino)ethyl)-5-isoquinolinesulfonamide inhibits the reaction [[Cyclic AMP co-treated with Verapamil] results in increased expression of STAR protein] (PMID 19822634)
- N-(2-(methylamino)ethyl)-5-isoquinolinesulfonamide inhibits the reaction [[Cyclic AMP co-treated with Verapamil] results in increased expression of STAR protein] (PMID 19822634)
- Verapamil promotes the reaction [Cyclic AMP results in increased expression of STAR mRNA] (PMID 19822634)
- Verapamil promotes the reaction [Cyclic AMP results in increased expression of STAR protein] (PMID 19822634)
- Verapamil inhibits the reaction [tert-Butylhydroperoxide results in increased secretion of TNF protein] (PMID 17129690, 17369293)

Effects on cell and tissue processes:
- Verapamil results in decreased ABC-type xenobiotic transporter activity, in Endothelial Cells, Cell Line, Transformed (PMID 39672038)
- [Verapamil results in decreased ABC-type xenobiotic transporter activity] which results in decreased export of Rhodamine 123, in Endothelial Cells, Cell Line, Transformed (PMID 39672038)
- Verapamil results in decreased cardiac muscle cell contraction, in Myocytes, Cardiac, Cells, Cultured (PMID 25479353)
- [Diethylhexyl Phthalate co-treated with Verapamil] results in decreased cardiac septum development, in Embryo, Mammalian, Heart, Heart Septum (PMID 31086358)
- [Saxitoxin co-treated with Verapamil] results in increased cell death, in Hippocampus, Neurons, Cell Line (PMID 29128272)
- [Thioctic Acid co-treated with Verapamil co-treated with Saxitoxin] results in increased cell death, in Hippocampus, Neurons, Cell Line (PMID 29128272)
- [Thioctic Acid co-treated with Verapamil] results in increased cell death, in Hippocampus, Neurons, Cell Line (PMID 29128272)
- Thioctic Acid inhibits the reaction [[Saxitoxin co-treated with Verapamil] results in increased cell death], in Hippocampus, Neurons, Cell Line (PMID 29128272)
- Verapamil results in increased cell death, in Hippocampus, Neurons, Cell Line (PMID 29128272)
- Verapamil affects cellular response to lead ion, in Kidney (PMID 23428833)
- Verapamil inhibits the reaction [lead acetate affects creatinine metabolic process], in Serum (PMID 23428833)
- mangiferin inhibits the reaction [Verapamil results in decreased defecation rhythm], in Gastrointestinal Tract (PMID 22783044)
- Verapamil results in decreased defecation rhythm, in Gastrointestinal Tract (PMID 22783044)
- [Verapamil results in decreased export from cell] which results in decreased export of Rhodamine 123, in Endothelial Cells, Cell Line, Transformed (PMID 39672038)
- Verapamil inhibits the reaction [lead acetate affects glutathione metabolic process], in Kidney (PMID 23428833)
- Verapamil results in decreased heart contraction, in Embryo, Mammalian, Myocytes, Cardiac, Stem Cells, Cell Line (PMID 32446838)
- [Diethylhexyl Phthalate co-treated with Verapamil] results in decreased heart development, in Embryo, Mammalian, Heart (PMID 31086358)
- Verapamil inhibits the reaction [Iron-Dextran Complex results in increased iron ion transport], in Liver (PMID 27095094)
- [Carvedilol co-treated with Verapamil] results in increased negative regulation of cardiac muscle cell contraction, in Heart, Myocytes, Cardiac (PMID 37850394)
- [K201 compound co-treated with Verapamil] results in increased negative regulation of cardiac muscle cell contraction, in Heart, Myocytes, Cardiac (PMID 37850394)
- Verapamil inhibits the reaction [lead acetate results in increased negative regulation of lipoprotein lipid oxidation], in Kidney (PMID 23428833)
- Verapamil inhibits the reaction [lead acetate affects negative regulation of superoxide dismutase activity], in Kidney (PMID 23428833)
- Verapamil inhibits the reaction [lead acetate affects positive regulation of apoptotic process], in Kidney (PMID 23428833)
- Verapamil results in increased positive regulation of cell death, in Neural Stem Cells, Cell Line, Tumor (PMID 25479353)
- Verapamil inhibits the reaction [lead acetate affects urate metabolic process], in Serum (PMID 23428833)
- [Verapamil co-treated with Nitroglycerin] results in decreased vasoconstriction, in Aorta (PMID 15519194)
- [Diethylhexyl Phthalate co-treated with Verapamil] results in decreased ventricular cardiac muscle tissue development, in Embryo, Mammalian, Heart, Myocardium (PMID 31086358)
